Occurrence, Cytoplasmic vacuolization (podocyte) leads to Decreased, Renal plasma flow
Key event relationship 826, AOP-Wiki
Upstream event: Occurrence, Cytoplasmic vacuolization (podocyte)
Downstream event: Decreased, Renal plasma flow

Taxa (evidence): Sprague-Dawley, human

Part of:
- Kidney dysfunction by decreased thyroid hormone (AOP 128)